Phosphatidylinositol phosphate biosynthesis in Mycobacterium tuberculosis (strain CDC 1551 / Oshkosh)

Class: Phospholipid metabolism

Member: Phosphatidylinositol phosphate synthase, gene pgsA1 (MT2687), UniProt P9WPG6, EC 2.7.8.-
  a CDP-1,2-diacyl-sn-glycerol + 1D-myo-inositol 3-phosphate = a 1,2-diacyl-sn-glycero-3-phospho-(1D-myo-inositol-3-phosphate) + CMP + H(+) [RHEA:60504]
  1,2-di-(9Z-octadecenoyl)-sn-glycero-3-cytidine-5'-diphosphate + 1D-myo-inositol 3-phosphate = 1,2-di-(9Z-octadecenoyl)-sn-glycero-3-phospho-(1D-myo-inositol-3-phosphate) + CMP + H(+) [RHEA:61216]
  Cofactors: Mg(2+)
  Location: Cell membrane; Multi-pass membrane protein
  Function: Catalyzes the conjugation of the 1'-hydroxyl group of D-myo-inositol-3-phosphate (also named L-myo-inositol-1-phosphate) with a lipid tail of cytidine diphosphate diacylglycerol (CDP-DAG), forming phosphatidylinositol phosphate (PIP) and CMP. PIP is a precursor of phosphatidylinositol (PI) which is an essential lipid for mycobacteria required for formation of their cell wall.
  Evidence for the pathway: by similarity
